Organism: Homo sapiens

Regulation collected from pathway and interaction resources:
- Signalling regulators without a cited paper, each activates [this gene product]: IL10 [Wang]
- Binding partners, no direction known: HLA-DQA1 [HINT, SPIKE; PMID 14769912, 33961781, 17145710]

Intercellular roles and location: extracellular, intracellular, ligand, secreted

Target: HCRT
Identifier: O43612
Protein name: Hypocretin neuropeptide precursor